Regulator: STAT1 (signal transducer and activator of transcription 1)
Organism: Homo sapiens
Source: CollecTRI2 (part 1 of 2)
Regulator class: DNA-binding transcription factor
Content: signed links from curated resources and from text mining of abstracts (ExTRI2); counts in brackets are statements of an increase or a decrease

Activated targets (494):
- GPR146: ExTRI2, Pavlidis2021 (2 up, 0 down); PMID 28464285
- UBR1: DoRothEA_A; PMID 22951020, 19122651
- VIP (vasoactive intestinal peptide): ExTRI2, TRRUST, TFactS, DoRothEA_A (4 up, 0 down); PMID 12425940, 7713908, 9642274, 11259431, 17558387, 7595475, 7708062, 10081611
- APOL1: ExTRI2 (3 up, 0 down); PMID 31664093
- IFI27: ExTRI2, NTNU Curated (3 up, 1 down); PMID 12356687, 21185374, 21871555, 27499259, 18329281, 19502801
- LGALS13: ExTRI2; PMID 37145144
- KDR: ExTRI2 (2 up, 0 down); PMID 29753791, 33370709, 32636303
- STAT1: TFactS
- CSF3R: ExTRI2; PMID 11023524
- BAX: ExTRI2, TRRUST, NTNU Curated, DoRothEA_A (8 up, 2 down); PMID 17346710, 19801665, 20567883, 30779746, 29859868, 14602726, 19528263, 23703473 and 3 more
- CYP4A11: ExTRI2; PMID 12642464
- MAP1LC3B: ExTRI2, GEREDB; PMID 21099673
- IFIT2: ExTRI2, NTNU Curated (6 up, 0 down); PMID 15194680, 34418997, 38065246, 22065572, 14600148, 37327858, 29358655
- TNFAIP2 (TNF alpha induced protein 2): ExTRI2; PMID 34112215
- FBXO5: DoRothEA_A; PMID 22951020
- UPP1 (uridine phosphorylase 1): ExTRI2, TRRUST, DoRothEA_A (4 up, 0 down); PMID 20544543
- HLA-B: ExTRI2; PMID 19439556
- IL17RA: ExTRI2, NTNU Curated (2 up, 0 down); PMID 21659501
- CD274 (CD274 molecule): ExTRI2, GEREDB, DoRothEA_A (121 up, 11 down); PMID 17363736, 33062958, 29702007, 32248559, 32891166, 35820543, 36442297, 29147602 and 111 more
- TBX21: ExTRI2, TRRUST, NTNU Curated, DoRothEA_A (42 up, 2 down); PMID 18414429, 16301649, 17575072, 12893768, 26170288, 22438254, 15007632, 15356135 and 31 more
- TYROBP: ExTRI2; PMID 36803804
- LAT: NTNU Curated; PMID 14982724
- POU3F1: ExTRI2; PMID 20687925
- UBA7: ExTRI2; PMID 28774718
- NOX1: ExTRI2, TRRUST; PMID 19834108, 29859868, 16162660
- IFI16: ExTRI2 (2 up, 0 down); PMID 31664093
- ABCG2: ExTRI2; PMID 28179302
- NOX5: ExTRI2, TRRUST, DoRothEA_A (4 up, 0 down); PMID 22348975
- KDM6B: ExTRI2, NTNU Curated (4 up, 0 down); PMID 24097101, 33771881
- SECTM1 (secreted and transmembrane 1): ExTRI2 (2 up, 0 down); PMID 36818292, 27064756
- TGFB1 (transforming growth factor beta 1): ExTRI2 (5 up, 3 down); PMID 31904843, 22180355, 19325004, 30226605, 12453907, 29684848, 28716119, 37237244
- MX1: ExTRI2, TFactS, DoRothEA_A (8 up, 0 down); PMID 9781817, 28677808, 27063510, 24725474, 23558133, 25056900, 17494065, 30236203 and 2 more
- PSMB10: ExTRI2; PMID 32331228
- CCL1: ExTRI2, GEREDB (2 up, 0 down); PMID 18981157
- SIRT2: ExTRI2; PMID 32438712
- APOBEC3H: ExTRI2; PMID 22972924
- CASP2: ExTRI2, GEREDB; PMID 9374464, 11287556
- KIF2A: DoRothEA_A; PMID 22951020, 19122651
- HIF1A: ExTRI2 (10 up, 5 down); PMID 31034990, 29772233, 36300763, 23068100, 37295053, 29800921, 31529195, 26413422 and 1 more
- SNRNP27: DoRothEA_A; PMID 22951020
- NANOG: ExTRI2; PMID 30226605, 35908276
- VEGFD: ExTRI2, DoRothEA_A; PMID 29753791
- CALML3: ExTRI2; PMID 36288705
- GSTK1: DoRothEA_A; PMID 22951020
- MIR17HG: ExTRI2; PMID 29752469
- ESR1: ExTRI2, DoRothEA_A; PMID 30334368, 20526365
- TIMP1: ExTRI2, TRRUST, TFactS, GEREDB, DoRothEA_A (9 up, 0 down); PMID 11918744, 12846741, 11798881
- TREM1: ExTRI2; PMID 30478987
- SMOC1: ExTRI2; PMID 20035788, 21953607
- MDK: ExTRI2; PMID 35747815, 36672515
- CEP55 (centrosomal protein 55): ExTRI2; PMID 37774826
- EPCAM: ExTRI2; PMID 30329167
- MYD88: ExTRI2, TFactS, DoRothEA_A (8 up, 0 down); PMID 7567467, 24489087, 21206089, 18024894, 19619129
- TP53BP2: ExTRI2 (4 up, 0 down); PMID 24958857
- CD200: ExTRI2, NTNU Curated (2 up, 0 down); PMID 19386363
- CISH: ExTRI2, DoRothEA_A (3 up, 0 down); PMID 12438448, 14764699, 11115404
- FN1: ExTRI2 (5 up, 2 down); PMID 35821222, 26471375, 26351076, 21376322, 12453907, 33283645
- TACR2: ExTRI2 (4 up, 0 down); PMID 36715504
- MMP7: ExTRI2, GEREDB (2 up, 0 down); PMID 16494848
- HMOX1: ExTRI2, TRRUST, DoRothEA_A (3 up, 1 down); PMID 19129475, 22717332
- CDKN2D: ExTRI2; PMID 11306517
- UNC93B1: ExTRI2; PMID 23728775
- IFIT1B: ExTRI2 (2 up, 1 down); PMID 17079283, 25564224
- PAGR1: ExTRI2 (3 up, 0 down); PMID 17427945, 10764778, 20011528, 9336467, 27923823, 11939722
- CEBPE: ExTRI2, TRRUST, DoRothEA_A (4 up, 0 down); PMID 16918696
- ABCB6: ExTRI2; PMID 28179302
- P4HA1: ExTRI2 (3 up, 0 down); PMID 36734588
- A2M: ExTRI2, TFactS, DoRothEA_A; PMID 10490649, 9854025
- HSP90AB1: ExTRI2 (2 up, 0 down); PMID 20353823, 9880553
- ASNS: ExTRI2 (2 up, 0 down); PMID 37869260
- DDX50: DoRothEA_A; PMID 22951020
- CD40: ExTRI2, TRRUST, TFactS, DoRothEA_A (17 up, 0 down); PMID 10823830, 15182726, 11781233, 18817573, 30878028, 16507120, 12754213, 20006573 and 3 more
- CYP2E1: ExTRI2; PMID 12642464
- HLA-G: ExTRI2; PMID 34758826
- TNFSF13B: ExTRI2, TRRUST, IntAct, CytReg, DoRothEA_A (9 up, 0 down); PMID 23271704, 23686487, 25378636, 28421993, 17082634, 29768212, 23184090, 33613556 and 1 more
- CD8A (CD8 subunit alpha): ExTRI2; PMID 36818473
- RORC (RAR related orphan receptor C): ExTRI2; PMID 26255980
- CYSLTR2: ExTRI2; PMID 17404310
- DHX58: ExTRI2; PMID 28560754
- IRF1: ExTRI2, HTRI, TRRUST, TFactS, NTNU Curated, DoRothEA_A (93 up, 8 down); PMID 8647845, 18497060, 18694960, 22002246, 10068671, 10764778, 12077266, 18401423 and 112 more
- CPXM2: ExTRI2; PMID 32280274
- IFIT1: ExTRI2, TFactS, DoRothEA_A (5 up, 0 down); PMID 11991981, 28677808, 27063510, 24725474, 21185374, 38065246, 32541772, 28069426 and 2 more
- CES2: ExTRI2; PMID 9374464
- MIR29A: ExTRI2 (3 up, 0 down); PMID 28593745, 23245396
- CCND1: ExTRI2, NTNU Curated, DoRothEA_A (4 up, 3 down); PMID 21084836, 29079187, 35022996, 25438156, 26617467, 23123471, 17981761, 12963127 and 3 more
- DCTN6: ExTRI2 (4 up, 0 down); PMID 20407011, 21084836
- IL33R: ExTRI2; PMID 19996325
- LCP2: ExTRI2; PMID 34112215
- IL9: ExTRI2; PMID 24973819
- DUOX2: ExTRI2, DoRothEA_A (5 up, 0 down); PMID 26719345, 21321110, 23296709, 31548328
- HAMP (hepcidin antimicrobial peptide): ExTRI2, GEREDB (6 up, 0 down); PMID 19652026, 21810240
- MX2: ExTRI2 (2 up, 0 down); PMID 9186002, 24416207
- SERPINE1 (serpin family E member 1): ExTRI2; PMID 12390531
- RGS1: ExTRI2; PMID 34140678
- CCL22: ExTRI2 (15 up, 0 down); PMID 34208434, 28949055, 35671605, 22227193, 24278569, 25995822, 24088692, 32101016 and 5 more
- SOCS2: ExTRI2, GEREDB, DoRothEA_A (2 up, 0 down); PMID 11115404
- HDAC7: DoRothEA_A; PMID 22951020
- LAP3: DoRothEA_A; PMID 22951020
- CASP7: ExTRI2; PMID 15123634
- SLC14A1 (solute carrier family 14 member 1 (Kidd blood group)): ExTRI2; PMID 36459995
- MIF: ExTRI2; PMID 27230555
- KLF4: ExTRI2 (4 up, 0 down); PMID 12441126, 16077033, 31779701
- ADA: ExTRI2; PMID 26335850
- MUC1 (mucin 1, cell surface associated): ExTRI2, TRRUST, TFactS, DoRothEA_A (6 up, 0 down); PMID 17151127, 11084045, 19122651, 19915608, 30824191
- STAT6 (signal transducer and activator of transcription 6): ExTRI2; PMID 15585884
- AIM2: ExTRI2, DoRothEA_A (3 up, 0 down); PMID 22951020, 17558387, 19122651, 21943709, 31914678
- FCGR1A: ExTRI2, TRRUST, TFactS, DoRothEA_A (21 up, 0 down); PMID 14734612, 10820245, 8483949, 12130529, 8647290, 16516295, 9278334, 10383940 and 7 more
- CCNE1: ExTRI2; PMID 22262126
- GAST: ExTRI2, TRRUST (6 up, 0 down); PMID 20568281, 20949125, 12493643, 21903635, 9491997, 9865492, 22038826, 14735146
- SOCS3: ExTRI2, TRRUST, TFactS, SIGNOR, DoRothEA_A (28 up, 2 down); PMID 19115200, 10359822, 19643666, 17558387, 19122651, 15649407, 15284232, 23038263 and 18 more
- GFAP: ExTRI2, TFactS (3 up, 0 down); PMID 36782279, 25752945, 10978848, 24466267
- ANGPT1: ExTRI2; PMID 36268712
- PTN: ExTRI2, GEREDB (4 up, 0 down); PMID 19917672
- SOCS1: ExTRI2, SIGNOR, Pavlidis2021, DoRothEA_A (32 up, 4 down); PMID 19482358, 12438448, 21386060, 25399770, 34925319, 15188379, 10820262, 29379210 and 30 more
- MUC4: ExTRI2, TRRUST, SIGNOR, GEREDB, DoRothEA_A (17 up, 0 down); PMID 19757157, 22537161, 22757586, 25686822, 17525742, 16007204
- PGP: ExTRI2 (2 up, 0 down); PMID 25395162
- IRF7: ExTRI2, TRRUST, TFactS, SIGNOR, GEREDB, NTNU Curated, DoRothEA_A (19 up, 2 down); PMID 16628196, 12768031, 15767254, 15664995, 22951020, 19404407, 17374731, 12077266 and 11 more
- ARID5A: ExTRI2; PMID 32209697
- IL7: ExTRI2 (2 up, 0 down); PMID 23554911
- CFH: ExTRI2, NTNU Curated (2 up, 0 down); PMID 17558024
- EGLN3: ExTRI2, DoRothEA_A (3 up, 0 down); PMID 17558387, 19574556
- CUL1: ExTRI2; PMID 22262126
- ETV7: DoRothEA_A; PMID 22951020
- MMP1: ExTRI2 (10 up, 1 down); PMID 30569725, 18664717, 18586252, 28819304, 34975336, 33403505
- IL22RA1: ExTRI2; PMID 31416461
- CEBPD: ExTRI2 (2 up, 0 down); PMID 15284232, 15930175
- EIF2AK2: ExTRI2, TFactS, DoRothEA_A (11 up, 2 down); PMID 12396729, 20035788, 26061044, 11162614, 17508007, 24166946, 7167617, 22661095 and 6 more
- RSAD2: ExTRI2; PMID 32461239, 36171861
- ENTPD1: ExTRI2 (2 up, 0 down); PMID 36245000, 30718407
- FAS: ExTRI2, TRRUST, GEREDB, NTNU Curated, DoRothEA_A (14 up, 5 down); PMID 16317104, 11309387, 19262492, 14602726, 22805310, 28348106, 9661898, 12064832 and 11 more
- CX3CL1: ExTRI2, CytReg, DoRothEA_A (10 up, 0 down); PMID 25040843, 22096344, 21256458, 23086480, 25375377, 32717023
- CXCR5: ExTRI2; PMID 24489092
- CLIC2: DoRothEA_A; PMID 22951020
- GZMA: ExTRI2; PMID 10464327
- PIM1: TRRUST, DoRothEA_A; PMID 10068671
- NLRP3: ExTRI2 (5 up, 0 down); PMID 37013491, 36384075, 33087357
- IFIT3 (interferon induced protein with tetratricopeptide repeats 3): ExTRI2, TRRUST, GEREDB, DoRothEA_A (9 up, 1 down); PMID 17050680, 17933493, 28471454, 21056555, 18067071, 20403236, 34418997, 25650658 and 1 more
- EDN1: ExTRI2, TRRUST, DoRothEA_A (9 up, 0 down); PMID 20217138, 14500749
- IRF9: ExTRI2, DoRothEA_A (6 up, 0 down); PMID 22951020, 8990168, 25049377, 38065246, 26592235, 21056555
- ACSL1: ExTRI2; PMID 23426369
- OGG1: ExTRI2; PMID 26496208
- KRT17: ExTRI2, TRRUST, SIGNOR, DoRothEA_A (10 up, 0 down); PMID 21796151, 7516473, 8823363
- BTG1: ExTRI2; PMID 14634089
- MT1A: TFactS
- SERPING1: ExTRI2; PMID 12459177
- GRP: ExTRI2; PMID 37415332
- BAK1: ExTRI2; PMID 30779746
- IFIH1 (interferon induced with helicase C domain 1): ExTRI2 (3 up, 0 down); PMID 36380629, 26969675, 31992798, 29740424, 36171861
- CFB: ExTRI2, TFactS (3 up, 0 down); PMID 26984954, 34622800
- CDH1: ExTRI2 (3 up, 1 down); PMID 31957537, 31123503
- LONP1: TFactS; PMID 10068671
- CCL19: ExTRI2, CytReg; PMID 17182562, 29061766
- ZC3HAV1: ExTRI2, DoRothEA_A (2 up, 0 down); PMID 22951020, 19122651, 17928353
- IL2RA: ExTRI2, TRRUST, TFactS, DoRothEA_A (3 up, 0 down); PMID 10068671, 12244150, 31068927
- LINC00958 (long independently transcribed non-coding RNA 958): ExTRI2 (3 up, 0 down); PMID 34790276
- CASP4: NTNU Curated, DoRothEA_A (2 up, 0 down); PMID 21530491, 12198138
- RHPN1: ExTRI2 (2 up, 0 down); PMID 32065447
- SLFN12 (schlafen family member 12): ExTRI2; PMID 37215993
- CCL8: ExTRI2, GEREDB (5 up, 0 down); PMID 18981157, 10415057, 28391993, 12421970
- SP110: ExTRI2; PMID 26590945
- OSM: TFactS
- IFITM3: ExTRI2, DoRothEA_A (5 up, 0 down); PMID 38167862, 21914072, 35095845, 26912629
- TNF: ExTRI2, CytReg (17 up, 7 down); PMID 24012417, 28142265, 32045772, 30286793, 15699106, 36514159, 33650224, 34127216 and 19 more
- TAP1: ExTRI2, TRRUST, SIGNOR, NTNU Curated, DoRothEA_A (18 up, 1 down); PMID 15778351, 9632673, 14735146, 15240699, 10975834, 11777927, 21207025, 15761017 and 2 more
- GBP1: ExTRI2, TFactS, NTNU Curated, DoRothEA_A (3 up, 1 down); PMID 7823961, 1281555, 17558387, 23558133, 15761017, 29417241
- PRF1: TFactS, DoRothEA_A (2 up, 0 down); PMID 10072525
- GATA1: ExTRI2; PMID 24820309
- SOX2: ExTRI2; PMID 30226605, 35908276
- IKZF2: ExTRI2; PMID 28975683
- CPEB2: ExTRI2; PMID 34908514
- IL27: ExTRI2, TRRUST (5 up, 0 down); PMID 22761702, 22105582, 30143585, 21294722, 19783688, 29186193
- FGF23: ExTRI2; PMID 26762170
- JUND: ExTRI2; PMID 35226727
- S100A10: ExTRI2, TRRUST, SIGNOR, DoRothEA_A (5 up, 0 down); PMID 12645529, 21928315
- CD44 (CD44 molecule (IN blood group)): ExTRI2 (2 up, 0 down); PMID 33047155, 36732759
- TP53: ExTRI2, TRRUST, TFactS, DoRothEA_A (11 up, 3 down); PMID 14602726, 24655378, 32953802, 26617467, 17346710, 22217266, 23588992, 22193460 and 5 more
- GLI1: ExTRI2; PMID 28759046
- CCL5: ExTRI2, TFactS, CytReg (18 up, 1 down); PMID 11821046, 20523058, 27109100, 32494661, 17503042, 28447667, 37291128, 35418466 and 9 more
- VEGFC: ExTRI2, DoRothEA_A (2 up, 0 down); PMID 29753791, 21999474
- TMEM119: ExTRI2; PMID 35984636
- ATG4C (autophagy related 4C cysteine peptidase): DoRothEA_A; PMID 22951020
- GPBAR1: ExTRI2; PMID 30333836
- ELP3: DoRothEA_A; PMID 22951020
- TNFSF4: ExTRI2; PMID 35301282
- ACP5: ExTRI2; PMID 30061878
- SELL: ExTRI2; PMID 10464327
- TNFRSF14: ExTRI2; PMID 37145144
- CH25H: ExTRI2, GEREDB (8 up, 0 down); PMID 20699362, 31375561, 24069554, 23273843, 25903345, 35095845
- HDAC4: ExTRI2; PMID 25395162
- SDHB: ExTRI2; PMID 34763667
- HMGB1: ExTRI2, GEREDB (6 up, 1 down); PMID 17172981, 23407880, 37284446, 37943488, 36643029, 26607068, 38026444, 19201901 and 2 more
- IL15: ExTRI2 (5 up, 0 down); PMID 34893528, 16046307, 12370359, 29486764, 24657713
- IL11: ExTRI2; PMID 18431520
- CTNNB1: ExTRI2 (3 up, 1 down); PMID 35022996, 32860934, 26351076, 33221284
- PWP2: DoRothEA_A; PMID 22951020
- CX3CR1 (C-X3-C motif chemokine receptor 1): ExTRI2; PMID 30776726, 23086480
- APOC2: ExTRI2, NTNU Curated (9 up, 0 down); PMID 22808166
- DLEU2: ExTRI2 (2 up, 0 down); PMID 33785336
- POMC: ExTRI2, NTNU Curated (4 up, 3 down); PMID 18715881, 15319449, 12239103, 12639901
- CENPW: ExTRI2; PMID 30226605
- LETM1: ExTRI2; PMID 35437648
- MTMR9: DoRothEA_A; PMID 22951020
- LINC00174: ExTRI2 (2 up, 0 down); PMID 29729381
- CXCL11 (C-X-C motif chemokine ligand 11): ExTRI2, CytReg (14 up, 0 down); PMID 17202361, 23452095, 21992896, 24725474, 27917296, 34859389, 17274000, 15107417 and 8 more
- IL22: ExTRI2 (2 up, 2 down); PMID 29750958, 26255980, 25288569
- PLSCR1: ExTRI2, TRRUST, DoRothEA_A (6 up, 0 down); PMID 16260419, 19122651, 38099895, 20926691, 25588716
- HLA-A: ExTRI2, GEREDB (3 up, 1 down); PMID 19439556, 9396771, 25972070
- ALDH1A3: ExTRI2; PMID 34440089
- UBE2L6 (ubiquitin conjugating enzyme E2 L6): ExTRI2 (2 up, 0 down); PMID 36439639
- GFI1: ExTRI2, GEREDB (2 up, 0 down); PMID 19505891
- MMP10: ExTRI2; PMID 34975336
- POU5F1: ExTRI2; PMID 30226605
- HES3 (hes family bHLH transcription factor 3): ExTRI2; PMID 33636226
- PKM: ExTRI2; PMID 29996098
- CLU: ExTRI2, GEREDB (3 up, 0 down); PMID 16652143, 18025278, 26399194
- GCH1: ExTRI2 (5 up, 0 down); PMID 15604419, 18054268
- VIM: ExTRI2 (2 up, 1 down); PMID 24274066, 30226605, 26703015
- CXCL16: ExTRI2; PMID 16585592
- FOS: ExTRI2, HTRI, TFactS, DoRothEA_A (14 up, 3 down); PMID 8770944, 12600988, 17558387, 7507205, 16781847, 21723864, 8728040, 12195235 and 11 more
- SLFN11: ExTRI2; PMID 37215993
- NOS2: ExTRI2, TRRUST, TFactS, SIGNOR, NTNU Curated, Pavlidis2021, DoRothEA_A (140 up, 12 down); PMID 12586443, 16318585, 19029990, 10848596, 14722242, 18656624, 20510882, 8995425 and 126 more
- IFITM1: ExTRI2, TFactS, DoRothEA_A (5 up, 0 down); PMID 2492664, 28677808, 34680281, 24725474, 30655323, 25588716, 31075894
- IL1B: ExTRI2, TRRUST, CytReg, DoRothEA_A (23 up, 5 down); PMID 17386941, 17032168, 30286793, 31857155, 31017981, 11506742, 33650224, 19701245 and 10 more
- BANCR: ExTRI2 (2 up, 0 down); PMID 29054724
- CD47: ExTRI2; PMID 34171557
- TGFA: ExTRI2; PMID 32242147
- HBD: ExTRI2; PMID 25312644
- TRAF6: NTNU Curated; PMID 21527253
- CD80: ExTRI2; PMID 30674719, 16823840
- SLPI: ExTRI2, NTNU Curated (2 up, 0 down); PMID 24285265, 30692524
- TLR3: ExTRI2, TRRUST, SIGNOR, DoRothEA_A (11 up, 2 down); PMID 16628196, 25822580, 12672806, 35044570, 17390082, 17508007, 18508883, 17523873 and 1 more
- SIGLEC1: ExTRI2; PMID 26358190
- DEFB103B: ExTRI2 (3 up, 0 down); PMID 17617590, 25312644
- IL12B: ExTRI2, SIGNOR, CytReg, DoRothEA_A (10 up, 5 down); PMID 19029990, 24012417, 32209697, 21091911, 35981499, 22306691, 17785783, 37651886 and 6 more
- VSIG4: ExTRI2; PMID 37097516
- HSPB2: ExTRI2; PMID 16799645
- GBP2: ExTRI2, TFactS (8 up, 0 down); PMID 17293456, 34418997, 7823961, 16689660, 19582813, 30574148, 36660930
- ARRDC1 (arrestin domain containing 1): ExTRI2 (2 up, 0 down); PMID 33220929
- TNFRSF8: ExTRI2, DoRothEA_A; PMID 18083102
- CDCA4 (cell division cycle associated 4): ExTRI2; PMID 35378000
- SBNO2: DoRothEA_A; PMID 22951020
- PSME1 (proteasome activator subunit 1): ExTRI2; PMID 31939090
- EARS2: DoRothEA_A; PMID 22951020
- PSMB9: ExTRI2, TRRUST, NTNU Curated, DoRothEA_A (17 up, 2 down); PMID 10764778, 10921891, 16703666, 9632673, 14735146, 16512786, 19122651, 15240699 and 1 more
- RUNX3 (RUNX family transcription factor 3): ExTRI2 (3 up, 0 down); PMID 34798872, 27793801
- ITGAX: ExTRI2 (2 up, 1 down); PMID 14764699, 11023524, 37797675
- ACSL4: ExTRI2; PMID 37611494
- ISG20: TFactS, DoRothEA_A; PMID 10871365
- ABCB1: ExTRI2 (3 up, 0 down); PMID 28179302, 30972167, 25395162
- BCL2A1: ExTRI2; PMID 24810636
- CHD4: ExTRI2; PMID 35821222
- IL10: ExTRI2, TRRUST, TFactS, CytReg, DoRothEA_A (24 up, 8 down); PMID 20709027, 19124156, 21398617, 18292493, 19703987, 12817009, 16482512, 29374078 and 19 more
- MLIP: ExTRI2; PMID 15073186
- LY96: ExTRI2, TRRUST, DoRothEA_A (7 up, 0 down); PMID 21572044, 24858600
- CXCL1: ExTRI2 (3 up, 2 down); PMID 31438997, 28759046, 32232854
- PDCD1LG2: ExTRI2 (3 up, 0 down); PMID 29596910, 24725474, 34832863, 12697896
- IRF8: ExTRI2, TRRUST, NTNU Curated, DoRothEA_A (14 up, 0 down); PMID 16918696, 19074829, 10092656, 20875954, 8621906, 28856571, 30291166, 21862594 and 7 more
- HSPA4: ExTRI2, NTNU Curated (5 up, 0 down); PMID 9880553, 10440232
- CCL17: ExTRI2 (17 up, 0 down); PMID 34208434, 28949055, 32257921, 35671605, 24278569, 28447741, 22227193, 24854572 and 6 more
- FASLG: ExTRI2, GEREDB (7 up, 0 down); PMID 11309387, 9661898
- CCL2: ExTRI2, TRRUST, TFactS, CytReg, DoRothEA_A (32 up, 2 down); PMID 12388243, 17167270, 9558097, 12488502, 19915063, 17255531, 7561042, 35923906 and 18 more
- SMAD7: ExTRI2 (6 up, 1 down); PMID 25267067, 14988821, 32515653, 10067896, 28622443, 22429929, 17133483, 21551368
- MDC1: ExTRI2; PMID 15784679, 18173747
- FADD: ExTRI2; PMID 10080945
- CXCL8: ExTRI2, TFactS, NTNU Curated, DoRothEA_A (17 up, 6 down); PMID 18370868, 27819281, 20035788, 35152527, 19437244, 34626802, 28977795, 21659765 and 8 more
- OAS1: ExTRI2, TFactS, NTNU Curated, DoRothEA_A (8 up, 0 down); PMID 22305621, 23110939, 2456211, 26061044, 23558133, 38065246, 29417241, 22305622 and 1 more
- TLR7: ExTRI2 (2 up, 0 down); PMID 18340381
- IFITM2: ExTRI2; PMID 31605752
- CTSS: ExTRI2 (2 up, 0 down); PMID 34208434
- SLC25A1: ExTRI2; PMID 25072865
- TNFSF10: ExTRI2, CytReg (11 up, 2 down); PMID 17617740, 19404407, 14500361, 17201122, 38065246, 15970687, 17892398, 17133483 and 1 more
- OPRM1 (opioid receptor mu 1): TRRUST, DoRothEA_A (2 up, 0 down); PMID 15448191
- BCL2 (BCL2 apoptosis regulator): ExTRI2, DoRothEA_A (6 up, 5 down); PMID 26265185, 10866494, 19528263, 25438156, 25811609, 23471820, 35367814, 35879405 and 3 more
- IL12RB2: ExTRI2, DoRothEA_A (4 up, 0 down); PMID 15356135, 12006974, 16034109
- VCAM1: ExTRI2 (4 up, 1 down); PMID 34907359, 28624443, 32034307, 22128256, 32820830, 32717023, 15246962
- AGT: ExTRI2, NTNU Curated, Pavlidis2021 (5 up, 0 down); PMID 16949687, 22302831
- ACOD1: ExTRI2; PMID 12356687
- IL6: ExTRI2, TRRUST, CytReg, GEREDB, DoRothEA_A (27 up, 8 down); PMID 18616672, 24012417, 19703987, 20693420, 23675777, 27819281, 10103191, 33650224 and 18 more
- OAS2: ExTRI2, DoRothEA_A (2 up, 0 down); PMID 25564224, 36584854
- CLEC2D (C-type lectin domain family 2 member D): ExTRI2 (2 up, 0 down); PMID 28288457
- BCL6: ExTRI2, TFactS, DoRothEA_A (10 up, 1 down); PMID 15596057, 19122651, 24489092, 35503721, 28368400, 29853448, 23447690, 29510136 and 3 more
- CTLA4: ExTRI2; PMID 29150430
- SERPINB4: ExTRI2, GEREDB; PMID 15677460
- KIR2DL4: ExTRI2; PMID 34158475
- TLR9: ExTRI2 (2 up, 1 down); PMID 16301648, 21490291, 17785783
- TNFSF11: ExTRI2, CytReg, DoRothEA_A (4 up, 0 down); PMID 19556344, 31831038
- TAC1: ExTRI2 (2 up, 0 down); PMID 33238771
- ISG15: ExTRI2, TFactS, DoRothEA_A (6 up, 1 down); PMID 347694, 32127658, 21185374, 29040650, 38065246, 17508007, 23558133, 35095845
- FBXW7 (F-box and WD repeat domain containing 7): ExTRI2 (2 up, 0 down); PMID 26617467
- ESRRA: ExTRI2; PMID 17671090
- LIN28B (lin-28 RNA binding posttranscriptional regulator B): ExTRI2; PMID 33437205
- CASP3: ExTRI2, GEREDB (7 up, 0 down); PMID 9374464, 11287556, 24554068, 28601953, 19528263, 22450807, 23703473
- MSR1: ExTRI2 (2 up, 0 down); PMID 11348881
- ZEB1: ExTRI2 (2 up, 0 down); PMID 33771881
- GLS: ExTRI2, TRRUST, NTNU Curated, DoRothEA_A (9 up, 0 down); PMID 22479354, 24086752, 31948748, 28571744
- SERPINB2: ExTRI2; PMID 37996458
- HLA-E: ExTRI2, HTRI, TRRUST, TFactS, DoRothEA_A (4 up, 0 down); PMID 8702722, 11137213, 19122651, 38149913, 38007483, 34758826
- MAN1A1: DoRothEA_A; PMID 22951020
- NR1H2: ExTRI2 (2 up, 0 down); PMID 27406916
- MAGEH1 (MAGE family member H1): ExTRI2; PMID 16574066
- HLA-C (major histocompatibility complex, class I, C): ExTRI2; PMID 17726060, 32887413
- NLRC5: ExTRI2 (4 up, 0 down); PMID 29311575, 22473004, 30796216, 34782627
- IL1RN: ExTRI2; PMID 3273079
- ADAP2: ExTRI2; PMID 26372645
- PDPN: ExTRI2; PMID 22189341
- FGF9: ExTRI2; PMID 7791765
- PTGS2: ExTRI2, TRRUST, NTNU Curated, DoRothEA_A (21 up, 8 down); PMID 12586443, 10433370, 16685393, 17016440, 31237385, 25088998, 17785783, 18625301 and 13 more
- LINC01160: ExTRI2 (3 up, 0 down); PMID 33263259
- NFATC1: ExTRI2; PMID 30061878
- LINC00504: ExTRI2 (2 up, 0 down); PMID 34908514
- TRAFD1: ExTRI2; PMID 16221674
- MIR31HG: ExTRI2 (3 up, 0 down); PMID 33940081
- CXCR3 (C-X-C motif chemokine receptor 3): ExTRI2 (6 up, 0 down); PMID 15585657, 17785588, 25711697, 28977795, 23564506, 30820808
- TUBB3 (tubulin beta 3 class III): ExTRI2; PMID 24913968
- PPARA: ExTRI2, TRRUST, DoRothEA_A (3 up, 1 down); PMID 24242046
- HRK: ExTRI2; PMID 22838736
- PRMT1: ExTRI2 (6 up, 0 down); PMID 33741434, 26795953, 34774382, 34366200, 28081849
- AANAT: ExTRI2; PMID 31356684
- GATA2: ExTRI2; PMID 32887413
- CD86: ExTRI2, HTRI, TRRUST, TFactS, DoRothEA_A (3 up, 1 down); PMID 10773351, 12759242, 14764699, 17503042
- ADAR: ExTRI2, TFactS, DoRothEA_A (4 up, 0 down); PMID 10095120, 26335850
- CDKN1A: ExTRI2, TRRUST, TFactS, DoRothEA_A (44 up, 3 down); PMID 10023678, 10866323, 31918717, 36154299, 20738848, 27862996, 32953802, 10825242 and 35 more
- IRF3: ExTRI2; PMID 20035788
- FGFR2: ExTRI2; PMID 15073186
- PDCD1: ExTRI2 (3 up, 0 down); PMID 18771758, 24489092, 38056895, 24725474, 30396745
- PDGFRA: ExTRI2; PMID 15871904
- IL1A: ExTRI2; PMID 30286793
- ETS2: ExTRI2; PMID 37524226
- PTX3: ExTRI2; PMID 10733100
- SHH: ExTRI2 (6 up, 0 down); PMID 19800966, 12925694, 22952668, 15537876, 26797459
- FCGR3A: ExTRI2, TFactS, DoRothEA_A; PMID 29111217
- CLDN5: ExTRI2; PMID 18003888
- SPAG6: ExTRI2 (2 up, 0 down); PMID 37681349
- TP53BP1: ExTRI2, GEREDB; PMID 15784679
- SYP: ExTRI2; PMID 24913968
- WNT5A: ExTRI2; PMID 22485170
- VEGFA: ExTRI2, DoRothEA_A (9 up, 8 down); PMID 27819281, 23068100, 21646723, 29800921, 19403854, 21174212, 36347318, 20157617 and 3 more
- RIPK1 (receptor interacting serine/threonine kinase 1): ExTRI2, DoRothEA_A; PMID 36669643
- CD36: GEREDB, Pavlidis2021; PMID 17533179
- BCL3: ExTRI2 (3 up, 0 down); PMID 37151134
- CDH2: ExTRI2; PMID 30226605
- TRIM25: ExTRI2, HTRI, DoRothEA_A; PMID 17069755, 19122651, 28194021
- NEUROD2: ExTRI2; PMID 33636226
- CIITA: ExTRI2, TRRUST, TFactS, SIGNOR, NTNU Curated, DoRothEA_A (31 up, 2 down); PMID 11397960, 11464288, 12847226, 9491997, 10202014, 15247301, 9551976, 9858567 and 23 more
- CD38: ExTRI2 (4 up, 1 down); PMID 37718359, 32844992, 20393136, 34301753
- GNPDA1: ExTRI2; PMID 26686630
- IRGM: ExTRI2 (6 up, 0 down); PMID 12438372, 14977926, 17911638, 23527309, 16709859
- PML: ExTRI2, TRRUST, DoRothEA_A (3 up, 1 down); PMID 21115099, 22589541, 15519999
- ADAMTS12: ExTRI2 (2 up, 0 down); PMID 37400752
- GAP43: ExTRI2; PMID 24913968
- IFI35: ExTRI2, DoRothEA_A (2 up, 0 down); PMID 22951020, 37380972
- IL24: ExTRI2; PMID 33403505
- IFI30: ExTRI2, NTNU Curated (3 up, 4 down); PMID 21039465, 15240658, 33893096
- CSF1: ExTRI2, HTRI, TFactS, NTNU Curated, DoRothEA_A (4 up, 0 down); PMID 15624698, 22951020, 24975396, 24796276
- RIPK3: ExTRI2; PMID 25049377
- SERPINB3: ExTRI2, GEREDB (2 up, 0 down); PMID 15677460, 33403505
